# pantothenase
EC 3.5.1.22
Class: Hydrolases > Acting on carbon-nitrogen bonds, other than peptide bonds > In linear amides
Systematic name: (R)-pantothenate amidohydrolase
Also called: pantothenate hydrolase; pantothenate amidohydrolase

Reaction:
(R)-pantothenate + H2O = (R)-pantoate + beta-alanine

Reactions in KEGG:
Pantothenate + H2O <=> (R)-Pantoate + beta-Alanine (R02474)

Substrates:
(R)-pantothenate; H2O

Products:
(R)-pantoate; beta-alanine

Pathways:
Pantothenate and CoA biosynthesis (map00770)
Metabolic pathways (map01100)
Biosynthesis of secondary metabolites (map01110)

History:
EC 3.5.1.22 created 1972

References:
Nurmikko V et al. The bacterial degradation of pantothenic acid. II. Pantothenate hydrolase. Biochemistry 5:399-402 (1966) PMID:5940928
